RPL35: pathway-derived functional interactions
Reactome functional interaction network. Organism: Homo sapiens.

RPL35 acts on [catalysis, same complex, shared input] EEF1A1.
RPL35 acts on [catalysis] EIF2S1, EIF2S2, EIF2S3.
RPL35 acts on and is acted on by [catalysis, same complex, shared input] FAU, RPL10, RPL10A, RPL11, RPL12, RPL13, RPL13A, RPL14, RPL15, RPL17, RPL18, RPL18A, RPL19, RPL21, RPL22, RPL23, RPL23A, RPL24, RPL26, RPL27, RPL27A, RPL28, RPL29, RPL3, RPL30, RPL31, RPL32, RPL34, RPL35A, RPL36, RPL36A, RPL37, RPL37A, RPL38, RPL39, RPL4, RPL41, RPL5, RPL6, RPL7, RPL7A, RPL8, RPL9, RPLP0, RPLP1, RPLP2, RPS10, RPS11, RPS12, RPS13, RPS14, RPS15, RPS15A, RPS16, RPS17, RPS18, RPS19, RPS2, RPS20, RPS21, RPS23, RPS24, RPS25, RPS26, RPS27, RPS27A, RPS28, RPS29, RPS3, RPS3A, RPS4X, RPS4Y1, RPS5, RPS6, RPS7, RPS8, RPS9, RPSA, UBA52.
RPL35 is acted on by [activation] DNAJC3, GRSF1.
RPL35 is acted on by [catalysis, same complex, shared input] SECISBP2.
RPL35 is acted on by [catalysis] SEC11A, SEC11C, SPCS1, SPCS2, SPCS3.
RPL35 is acted on by [expression control] MYC.
RPL35 is functionally linked, without direction, to [same complex, shared input] CASC3, DDOST, EEFSEC, EIF4A3, EIF4G1, EIF5B, ETF1, GSPT1, GSPT2, IMPACT, MAGOH, MAGOHB, NCBP1, NCBP2, PABPC1, PPP2CA, PPP2R1A, PPP2R2A, RBM8A, RNPS1, RPN1, RPN2, SEC61B, SEC61G, SMG1, SMG5, SMG6, SMG7, SMG8, SMG9, SRP14, SRP19, SRP54, SRP68, SRP72, SRP9, SRPRA, SRPRB, SSR1, SSR2, SSR3, SSR4, TRAM1, UPF1, UPF2, UPF3A, UPF3B.
RPL35 is functionally linked, without direction, to [same complex] EIF2AK4, GCN1.
RPL35 is functionally linked, without direction, to [shared input] DCP1A, EEF2, EIF1AX, PNRC2.